geranyl-diphosphate diphosphate-lyase [cyclizing; (4S)-limonene-forming]
KEGG reaction R02013

[Equation]
Geranyl diphosphate <=> (S)-Limonene + Diphosphate

[Compounds]
  Diphosphate (C00013, H4P2O7)
  Geranyl diphosphate (C00341, C10H20O7P2)
  (S)-Limonene (C00521, C10H16)

[Substrate-product pairs]
  Geranyl diphosphate / (S)-Limonene (RC02771)

[Pathways]
  Monoterpenoid biosynthesis (map00902)
  Metabolic pathways (map01100)
  Biosynthesis of secondary metabolites (map01110)

[Enzymes]
  (4S)-limonene synthase (EC 4.2.3.16)

[Orthologs]
  (4S)-limonene synthase (K15088)
  (-)-camphene/tricyclene/(4S)-limonene/myrcene synthase (TPS3, K21925)
  (+)-alpha-terpineol/(4S)-limonene synthase (TPS1, K21926)

[Comment]
  (-)-(4S)-limonene synthase

[Cross-references]
  RHEA: 12872
